XPO4
Organism: Homo sapiens
Identifier: Q9C0E2
Protein name: Exportin-4

Regulation collected from pathway and interaction resources:
MYC (Myc proto-oncogene protein) activates XPO4 [SPIKE; PMID 17093053]
AR (Androgen receptor) regulates transcription of XPO4 [HTRIdb; PMID 20610535]
SOX9 (Transcription factor SOX-9) induces transcription of XPO4 [ExTRI, NTNU.Curated; PMID 21991335]
Binding partners, no direction known: SMAD3 [NetPath, SPIKE; PMID 16449645]; XPO4 [HPRD, NetPath; PMID 10944119, 16449645]

Intercellular roles and location: intracellular
NetPath pathways: Transforming growth factor beta (TGF-beta) receptor